Organism: Escherichia coli K-12 MG1655
EC: 3.6.4.13
Location: Cytoplasmic
General function: Replication, recombination and repair
Specific function: Can carry out ATP-dependent unwinding of double stranded RNA. Has a role in RNA decay. Involved in the RNA degradosome, a multi-enzyme complex important in RNA processing and messenger RNA degradation

Metabolites
Adenosine triphosphate; ADP; Inorganic phosphate; Water

Gene Ontology
Function: adenyl nucleotide binding; adenyl ribonucleotide binding; ATP binding; ATP-dependent helicase activity; ATPase activity; ATPase activity, coupled; binding; catalytic activity; helicase activity; hydrolase activity; hydrolase activity, acting on acid anhydrides; hydrolase activity, acting on acid anhydrides, in phosphorus-containing anhydrides; nucleic acid binding; nucleoside binding; nucleoside-triphosphatase activity; purine nucleoside binding; pyrophosphatase activity

References
PMID 9278503, PMID 1379743, PMID 16738553, PMID 1931833, PMID 12181321, PMID 8610017

Protein: ATP-dependent RNA helicase rhlB (rhlB, b3780, UniProt P0A8J8)